The Endomembrane Morphogenesis TMEM170A (TMEM170A) Family (TC 8.A.70)

Transporter Classification Database family. Class 8: Accessory Factors Involved in Transport; subclass 8.A: Auxiliary transport proteins. 7 transport systems.

8.A.70.1.1  TMEM170A intracellular membrane morphogenesis protein of 144 aas and 3 or 4 TMSs (Christodoulou et al. 2016).
Example: TMEM170A of Homo sapiens
Protein: TMEM170A (Q8WVE7) - Transmembrane protein 170A - Homo sapiens (Human) - 3 TMS - Membrane / Multi-pass membrane protein

8.A.70.1.2  Uncharacterized protein of 143 aas and 3 or 4 TMSs.
Example: UP of Caenorhabditis elegans
Protein: F43G9.13 (Q95QG3) - Uncharacterized protein - Caenorhabditis elegans - 3 TMS

8.A.70.1.3  Transmembrane protein 170, TMEM170, of 227 aas and 4 TMSs.
Example: TMEM170 of Trichinella spiralis (Trichina worm)
Protein: E5SFW0 - Transmembrane protein 170 - Trichinella spiralis (Trichina worm) - 4 TMS

8.A.70.1.4  Uncharacterized protein of 138 aas and 3 TMSs
Example: UP of Tieghemostelium lacteum
Protein: KYQ99820.1 - hypothetical protein DLAC_11561 - Tieghemostelium lacteum - 3 TMS

8.A.70.1.5  Uncharacterized protein of 142 aas and 3 TMSs.
Example: UP of Tolypocladium ophioglossoides
Protein: KND87996.1 - Uncharacterized protein TOPH_07361 - Tolypocladium ophioglossoides CBS 100239 - 3 TMS

8.A.70.1.6  Uncharacterized protein of 261 aas and 2 - 4 TMSs.
Example: UP of Monosiga brevicollis (Choanoflagellate)
Protein: A9V5D8 - Predicted protein - Monosiga brevicollis (Choanoflagellate) - 2 TMS

8.A.70.1.7  
Protein: XP_020049126.1